Organism: Acidithiobacillus ferrooxidans (strain ATCC 23270 / DSM 14882 / CIP 104768 / NCIMB 8455) (Ferrobacillus ferrooxidans (strain ATCC 23270))

Sub-pathway: isopentenyl diphosphate from 1-deoxy-D-xylulose 5-phosphate
Step 1 of 6: 1-deoxy-D-xylulose 5-phosphate reductoisomerase, gene dxr (AFE_1450), UniProt B7J9P7, EC 1.1.1.267
  1-deoxy-D-xylulose 5-phosphate + NADPH + H(+) => 2-C-methyl-D-erythritol 4-phosphate + NADP(+) [RHEA:13717]
  Cofactors: Mg(2+), Mn(2+)
  Evidence for the pathway: by sequence model
Step 2 of 6: 2-C-methyl-D-erythritol 4-phosphate cytidylyltransferase, gene ispD (AFE_0370), UniProt B7J4C0, EC 2.7.7.60
  2-C-methyl-D-erythritol 4-phosphate + CTP + H(+) = 4-CDP-2-C-methyl-D-erythritol + diphosphate [RHEA:13429]
  Function: Catalyzes the formation of 4-diphosphocytidyl-2-C-methyl-D-erythritol from CTP and 2-C-methyl-D-erythritol 4-phosphate (MEP).
  Evidence for the pathway: by sequence model
Step 5 of 6: 4-hydroxy-3-methylbut-2-en-1-yl diphosphate synthase (flavodoxin), gene ispG (AFE_1933), UniProt B7JC30, EC 1.17.7.3
  (2E)-4-hydroxy-3-methylbut-2-enyl diphosphate + oxidized [flavodoxin] + H2O + 2 H(+) = 2-C-methyl-D-erythritol 2,4-cyclic diphosphate + reduced [flavodoxin] [RHEA:43604]
  Cofactors: [4Fe-4S] cluster
  Function: Converts 2C-methyl-D-erythritol 2,4-cyclodiphosphate (ME-2,4cPP) into 1-hydroxy-2-methyl-2-(E)-butenyl 4-diphosphate.
  Evidence for the pathway: by sequence model
Step 6 of 6: 4-hydroxy-3-methylbut-2-enyl diphosphate reductase, gene ispH (AFE_3258), UniProt B7JBD6, EC 1.17.7.4
  isopentenyl diphosphate + 2 oxidized [2Fe-2S]-[ferredoxin] + H2O = (2E)-4-hydroxy-3-methylbut-2-enyl diphosphate + 2 reduced [2Fe-2S]-[ferredoxin] + 2 H(+) [RHEA:24488]
  dimethylallyl diphosphate + 2 oxidized [2Fe-2S]-[ferredoxin] + H2O = (2E)-4-hydroxy-3-methylbut-2-enyl diphosphate + 2 reduced [2Fe-2S]-[ferredoxin] + 2 H(+) [RHEA:24825]
  Cofactors: [4Fe-4S] cluster
  Evidence for the pathway: by sequence model

Pathway: isopentenyl diphosphate biosynthesis via DXP pathway (isoprenoid biosynthesis) in Acidithiobacillus ferrooxidans (strain ATCC 23270 / DSM 14882 / CIP 104768 / NCIMB 8455) (Ferrobacillus ferrooxidans (strain ATCC 23270)).
